Curated chemical-gene interactions, Comparative Toxicogenomics Database
Organism: Mus musculus

The compound results in decreased activity of protein:
- Ano1, Ano6 (PMID 24478309)

Compound: digallic acid (MeSH C067648)
